A lipid-related gene of Saccharomyces cerevisiae S288c (LIPID MAPS Proteome Database).

Function: Lipid-binding protein involved in maintenance of intracellular sterol distribution and homeostasis. Binds to phosphoinositides. {ECO:0000269 PubMed:15173322}.
Similarity: Belongs to the OSBP family. {ECO:0000305}.
Similarity: Contains 1 PH domain. {ECO:0000255 PROSITE- ProRule:PRU00145}.
Similarity: Contains 2 ANK repeats. {ECO:0000255 PROSITE- ProRule:PRU00023}.
Subcellular Location: Cell membrane {ECO:0000269 PubMed:11408574, ECO:0000269 PubMed:12727870}; Peripheral membrane protein {ECO:0000269 PubMed:11408574, ECO:0000269 PubMed:12727870}. Note=Cell periphery, enriched in small buds of G1 phase cells and near the bud-neck region of S phase cells.
GO function: 1-phosphatidylinositol binding (ISS); lipid binding (IDA); oxysterol binding (ISS); sterol transporter activity (IDA)
GO process: endocytosis (IGI); ER to Golgi ceramide transport (IMP); exocytosis (IGI); maintenance of cell polarity (IGI); sterol transport (IDA)
GO component: cellular bud neck (IDA); cortical endoplasmic reticulum (IDA); endoplasmic reticulum (IDA); plasma membrane (IDA)
Domains: Ankyrin repeat; Ankyrin repeat-containing domain; Oxysterol-binding protein; Oxysterol-binding protein, conserved site; Pleckstrin homology domain; Pleckstrin homology-like domain

The entry described above is OSH2, oxysterol-binding protein related protein OSH2 (Saccharomyces cerevisiae S288c).